Curated chemical-gene interactions, Comparative Toxicogenomics Database
Organism: Bos taurus

Interactions in context:
- the compound inhibits the reaction [epigallocatechin gallate inhibits the reaction [Lipopolysaccharides results in increased expression of BAX protein]] (PMID 36056792)
- the compound inhibits the reaction [epigallocatechin gallate inhibits the reaction [Lipopolysaccharides results in decreased expression of BCL2 protein]] (PMID 36056792)
- the compound inhibits the reaction [epigallocatechin gallate inhibits the reaction [Lipopolysaccharides results in increased expression of CASP1 mRNA]] (PMID 36056792)
- the compound inhibits the reaction [epigallocatechin gallate inhibits the reaction [Lipopolysaccharides results in increased expression of CASP1 protein]] (PMID 36056792)
- the compound inhibits the reaction [epigallocatechin gallate inhibits the reaction [Lipopolysaccharides results in increased cleavage of CASP3 protein]] (PMID 36056792)
- the compound inhibits the reaction [epigallocatechin gallate inhibits the reaction [Lipopolysaccharides results in decreased expression of CAT mRNA]] (PMID 36056792)
- the compound inhibits the reaction [epigallocatechin gallate inhibits the reaction [Lipopolysaccharides results in increased secretion of IL1B protein]] (PMID 36056792)
- the compound inhibits the reaction [epigallocatechin gallate inhibits the reaction [Lipopolysaccharides results in increased secretion of IL6 protein]] (PMID 36056792)
- the compound inhibits the reaction [epigallocatechin gallate inhibits the reaction [Lipopolysaccharides results in increased expression of MPO protein]] (PMID 36056792)
- the compound inhibits the reaction [epigallocatechin gallate inhibits the reaction [Lipopolysaccharides results in increased expression of NLRP3 mRNA]] (PMID 36056792)
- the compound inhibits the reaction [epigallocatechin gallate inhibits the reaction [Lipopolysaccharides results in increased expression of NLRP3 protein]] (PMID 36056792)
- the compound inhibits the reaction [epigallocatechin gallate inhibits the reaction [Lipopolysaccharides results in increased expression of PYCARD mRNA]] (PMID 36056792)
- the compound inhibits the reaction [epigallocatechin gallate inhibits the reaction [Lipopolysaccharides results in decreased expression of SOD2 mRNA]] (PMID 36056792)
- the compound inhibits the reaction [epigallocatechin gallate inhibits the reaction [Lipopolysaccharides results in increased secretion of TNF protein]] (PMID 36056792)

Effects on cell and tissue processes:
- the compound inhibits the reaction [epigallocatechin gallate inhibits the reaction [Lipopolysaccharides results in increased apoptotic process]], in Endometrium, Epithelial Cells (PMID 36056792)
- the compound inhibits the reaction [epigallocatechin gallate inhibits the reaction [Lipopolysaccharides results in increased reactive oxygen species biosynthetic process]], in Endometrium, Epithelial Cells (PMID 36056792)
- the compound affects regulation of fertilization, in Oocytes, Cells, Cultured (PMID 23712640)

Compound: 6-chloro-2,3,4,9-tetrahydro-1H-carbazole-1-carboxamide (MeSH C550547)
